Pathway: peptidoglycan biosynthesis
Organism: Shouchella clausii (strain KSM-K16) (Alkalihalobacillus clausii)

Class: Cell wall biogenesis

Member: Putative L,D-transpeptidase YkuD, gene ABC3535, UniProt Q5WC42, EC 2.-.-.-
  Location: Spore wall
  Function: Probable enzyme that may play an important role in cell wall biology.
Member: D-alanine--D-alanine ligase, gene ddl (ABC2907), UniProt Q5WDW9, EC 6.3.2.4
  2 D-alanine + ATP = D-alanyl-D-alanine + ADP + phosphate + H(+) [RHEA:11224]
  Cofactors: Mg(2+), Mn(2+)
  Location: Cytoplasm
  Evidence for the pathway: by sequence model
Member: Phospho-N-acetylmuramoyl-pentapeptide-transferase, gene mraY (ABC2358), UniProt Q5WFG7, EC 2.7.8.13
  UDP-N-acetyl-alpha-D-muramoyl-L-alanyl-gamma-D-glutamyl-meso-2,6-diaminopimeloyl-D-alanyl-D-alanine + di-trans,octa-cis-undecaprenyl phosphate = di-trans,octa-cis-undecaprenyl diphospho-N-acetyl-alpha-D-muramoyl-L-alanyl-D-glutamyl-meso-2,6-diaminopimeloyl-D-alanyl-D-alanine + UMP [RHEA:28386]
  Cofactors: Mg(2+)
  Location: Cell membrane; Multi-pass membrane protein
  Evidence for the pathway: by sequence model
Member: UDP-N-acetylglucosamine 1-carboxyvinyltransferase 1, gene murA1 (ABC3847), UniProt Q5WB82, EC 2.5.1.7
  phosphoenolpyruvate + UDP-N-acetyl-alpha-D-glucosamine = UDP-N-acetyl-3-O-(1-carboxyvinyl)-alpha-D-glucosamine + phosphate [RHEA:18681]
  Location: Cytoplasm
  Function: Cell wall formation. Adds enolpyruvyl to UDP-N-acetylglucosamine.
  Evidence for the pathway: by sequence model
Member: UDP-N-acetylglucosamine 1-carboxyvinyltransferase 2, gene murA2 (ABC3881), UniProt Q5WB48, EC 2.5.1.7
  phosphoenolpyruvate + UDP-N-acetyl-alpha-D-glucosamine = UDP-N-acetyl-3-O-(1-carboxyvinyl)-alpha-D-glucosamine + phosphate [RHEA:18681]
  Location: Cytoplasm
  Function: Cell wall formation. Adds enolpyruvyl to UDP-N-acetylglucosamine.
  Evidence for the pathway: by sequence model
Member: UDP-N-acetylenolpyruvoylglucosamine reductase, gene murB (ABC3971), UniProt Q5WAV8, EC 1.3.1.98
  UDP-N-acetyl-alpha-D-muramate + NADP(+) = UDP-N-acetyl-3-O-(1-carboxyvinyl)-alpha-D-glucosamine + NADPH + H(+) [RHEA:12248]
  Cofactors: FAD
  Location: Cytoplasm
  Evidence for the pathway: by sequence model
Member: UDP-N-acetylmuramate--L-alanine ligase, gene murC (ABC2768), UniProt Q5WEA8, EC 6.3.2.8
  UDP-N-acetyl-alpha-D-muramate + L-alanine + ATP = UDP-N-acetyl-alpha-D-muramoyl-L-alanine + ADP + phosphate + H(+) [RHEA:23372]
  Location: Cytoplasm
  Evidence for the pathway: by sequence model
Member: UDP-N-acetylmuramoylalanine--D-glutamate ligase, gene murD (ABC2357), UniProt Q5WFG8, EC 6.3.2.9
  UDP-N-acetyl-alpha-D-muramoyl-L-alanine + D-glutamate + ATP = UDP-N-acetyl-alpha-D-muramoyl-L-alanyl-D-glutamate + ADP + phosphate + H(+) [RHEA:16429]
  Location: Cytoplasm
  Function: Cell wall formation. Catalyzes the addition of glutamate to the nucleotide precursor UDP-N-acetylmuramoyl-L-alanine (UMA).
  Evidence for the pathway: by sequence model
Member: UDP-N-acetylglucosamine--N-acetylmuramyl-(pentapeptide) pyrophosphoryl-undecaprenol N-acetylglucosamine transferase, gene murG (ABC0086), UniProt Q5WAE4, EC 2.4.1.227
  di-trans,octa-cis-undecaprenyl diphospho-N-acetyl-alpha-D-muramoyl-L-alanyl-D-glutamyl-meso-2,6-diaminopimeloyl-D-alanyl-D-alanine + UDP-N-acetyl-alpha-D-glucosamine = di-trans,octa-cis-undecaprenyl diphospho-[N-acetyl-alpha-D-glucosaminyl-(1->4)]-N-acetyl-alpha-D-muramoyl-L-alanyl-D-glutamyl-meso-2,6-diaminopimeloyl-D-alanyl-D-alanine + UDP + H(+) [RHEA:31227]
  Location: Cell membrane; Peripheral membrane protein; Cytoplasmic side
  Evidence for the pathway: by sequence model
Member: Glutamate racemase, gene murI (ABC2656), UniProt Q5WEL9, EC 5.1.1.3
  L-glutamate = D-glutamate [RHEA:12813]
  Function: Provides the (R)-glutamate required for cell wall biosynthesis.
  Evidence for the pathway: by sequence model
